MNXR163189: UDP-N-acetyl-beta-L-pneumosamine dehydrogenase

Reaction: UDP-2-acetamido-2,6-dideoxy-beta-L-arabino-hexul-4-ose = UDP-2-acetamido-2,6-dideoxy-beta-L-lyxo-4-hexulose
Not balanced or not checked.
Compounds:
- UDP-2-acetamido-2,6-dideoxy-beta-L-arabino-hexul-4-ose (MNXM1094402; biggM:udp2aca26ddarah4)
- UDP-2-acetamido-2,6-dideoxy-beta-L-lyxo-4-hexulose (MNXM1094403; biggM:udp2aca26ddl4h)

The same reaction in each source database:
- BiGG UDPAPD (UDP-N-acetyl-beta-L-pneumosamine dehydrogenase): UDP-2-acetamido-2,6-dideoxy-beta-L-lyxo-4-hexulose = UDP-2-acetamido-2,6-dideoxy-beta-L-arabino-hexul-4-ose
